Octopamine
Mesocricetus auratus, Comparative Toxicogenomics Database, MeSH D009655

Effects on cell and tissue processes:
- Octopamine results in increased lipid catabolic process, in Adipocytes, White (PMID 10344530)
